Organism: Nitrosospira multiformis (strain ATCC 25196 / NCIMB 11849 / C 71)

Member: Phosphate acyltransferase, gene plsX (Nmul_A1071), UniProt Q2YA47, EC 2.3.1.274
  a fatty acyl-[ACP] + phosphate = an acyl phosphate + holo-[ACP] [RHEA:42292]
  Location: Cytoplasm
  Evidence for the pathway: by sequence model
Member: Glycerol-3-phosphate acyltransferase, gene plsY (Nmul_A2062), UniProt Q2Y7B5, EC 2.3.1.275
  an acyl phosphate + sn-glycerol 3-phosphate = a 1-acyl-sn-glycero-3-phosphate + phosphate [RHEA:34075]
  Location: Cell inner membrane; Multi-pass membrane protein
  Function: Catalyzes the transfer of an acyl group from acyl-phosphate (acyl-PO(4)) to glycerol-3-phosphate (G3P) to form lysophosphatidic acid (LPA). This enzyme utilizes acyl-phosphate as fatty acyl donor, but not acyl-CoA or acyl-ACP.
  Evidence for the pathway: by sequence model

Pathway: phospholipid metabolism (lipid metabolism) in Nitrosospira multiformis (strain ATCC 25196 / NCIMB 11849 / C 71).
